Relations of Homo sapiens FCN2 in Comparative Toxicogenomics Database, through Pathway Commons
This database curates links between chemicals and genes. Its gene-to-gene pairs are inferred by rule, often only because both genes are linked to the same chemical, so the cited papers may not show a direct effect.

FCN2 is affected by 2,2',4,4'-Tetrabromodiphenyl ether [PMID 23146750, 31675489]; 2,4,6-tribromophenol [PMID 31675489]; 3,3',5,5'-tetrabromobisphenol A [PMID 31675489]; CGP 52608 [PMID 28238834]; aflatoxin B1 [PMID 22100608]; benzo[a]pyrene [PMID 22316170, 32234424]; bisphenol A [PMID 31675489]; cadmium dichloride [PMID 26472689]; chromium(6+) [PMID 28596144]; decabromodiphenyl ether [PMID 31675489]; diazinon [PMID 22964155]; methotrexate [PMID 24449571]; paracetamol [PMID 22230336]; valproic acid [PMID 29154799].
FCN2 is in a complex with RORA.